waaQ, lipopolysaccharide core biosynthesis protein (Escherichia coli K-12)
============================================================

Lipid-related gene in the LIPID MAPS Proteome Database (LMP007596). Gene ID 948155. UniProt P25742.

Synonyms: ECK3622; JW3607; rfaQ
Summary: The lipopolysaccharide of Escherichia coli K-12 consists of two major components: the hydrophobic lipid A moiety inserted into the outer membrane and the phosphorylated core oligosaccharide . [More information is available at EcoCyc: EG11341].
Function: Catalyzes heptose transfer to the lipopolysaccharide core. It transfers a heptose, called heptose(III), to the heptose(II) of the inner core (By similarity). {ECO:0000250}.
Pathway: Bacterial outer membrane biogenesis; LPS core biosynthesis.
Similarity: Belongs to the glycosyltransferase 9 family. {ECO:0000305}.
KEGG pathways: Lipopolysaccharide biosynthesis; Metabolic pathways
BioCyc pathways: Lipid A-core biosynthesis; superpathway of lipopolysaccharide biosynthesis
GO function: transferase activity (IMP); transferase activity, transferring glycosyl groups (IEA)
GO process: lipopolysaccharide core region biosynthetic process (IMP)
Domains: Glyco_trans_9; LipoPS_heptosylTferase-III